Frs2 (MGI:MGI:1100860)
Organism: Mus musculus
Type: Gene Ontology causal activity model

Annotated activities:
- Frs2 has fibroblast growth factor receptor binding [GO_REF:0000008]
- Frs2 acts causally upstream of or within regulation of apoptotic process [PMID 23782834]
- Frs2 acts causally upstream of or within lens fiber cell development (occurs in lens fiber) [PMID 23136392]
- Frs2 acts causally upstream of or within ventricular septum development (results in development of interventricular septum) [PMID 17868091]
- Frs2 acts causally upstream of or within fibroblast growth factor receptor signaling pathway (occurs in lens pit) [PMID 23136392]
- Frs2 acts causally upstream of or within positive regulation of MAPK cascade (occurs in extraembryonic ectoderm; occurs in extraembryonic cell) [PMID 15870281]
- Frs2 acts causally upstream of or within fibroblast growth factor receptor signaling pathway (occurs in fibroblast; occurs in embryo) [PMID 17868091]
- Frs2 acts causally upstream of or within anterior/posterior axis specification, embryo (occurs in embryo) [PMID 15870281]
- Frs2 acts causally upstream of or within forebrain development (results in development of cerebral cortex) [PMID 16239343]
- Frs2 acts causally upstream of or within cell surface receptor protein tyrosine kinase signaling pathway [PMID 9182757]
- Frs2 acts causally upstream of or within organ induction [PMID 15569927]
- Frs2 acts causally upstream of or within fibroblast growth factor receptor signaling pathway [PMID 11585837]
- Frs2 acts causally upstream of or within neuroblast proliferation (occurs in telencephalon; acts on population of neuroblast (sensu Vertebrata)) [PMID 16239343]
- Frs2 acts causally upstream of or within regulation of ERK1 and ERK2 cascade [PMID 23782834]
- Frs2 acts causally upstream of or within lens placode formation involved in camera-type eye formation (results in formation of anatomical entity eye) [PMID 15569927]
- Frs2 acts causally upstream of or within positive regulation of MAPK cascade (occurs in ectodermal cell; occurs in extraembryonic ectoderm) [PMID 15870281]
- Frs2 acts causally upstream of or within positive regulation of MAPK cascade (occurs in prostate gland) [PMID 18184727]
- Frs2 acts causally upstream of or within prostate epithelial cord arborization involved in prostate glandular acinus morphogenesis [PMID 18184727]
- Frs2 acts causally upstream of or within positive regulation of MAPK cascade (occurs in eye) [PMID 15569927]
- Frs2 acts causally upstream of or within neuroblast proliferation (occurs in cerebral cortex ventricular layer; acts on population of neuroblast (sensu Vertebrata)) [PMID 16239343]
- Frs2 acts causally upstream of or within gastrulation with mouth forming second [PMID 15870281]
- Frs2 acts causally upstream of or within regulation of epithelial cell proliferation [PMID 18184727]
- Frs2 acts causally upstream of or within lens development in camera-type eye (results in development of lens pit) [PMID 23136392]
- Frs2 has protein binding; input Grb2 [PMID 16339969]
- Frs2 has protein binding; input Sos1 [PMID 9182757]
- Frs2 has transmembrane receptor protein tyrosine kinase adaptor activity [PMID 9182757]
Other statements:
- Frs2 (located in cell-cell junction) [PMID 23782834]
- Frs2 (located in cytoplasm (part of embryo; part of early embryonic cell (metazoa))) [PMID 15736129]
- Frs2 (located in cytoplasm) [PMID 9182757]
- Frs2 (located in plasma membrane (part of embryo; part of early embryonic cell (metazoa))) [PMID 15736129]
- Frs2 (located in plasma membrane) [PMID 9182757]